Caption: Mean scores comparison of normal and tumor samples cholesterol-related pathways across each organ of origin. n refers to the number of samples. p denotes the two-sided p-value obtained from either a Student’s t-test or a Mann–Whitney U test, depending on data distribution, which was assessed using the Shapiro–Wilk test. Information on adjacent normal tissue was not available for uvea and adrenocortical samples
Paper: Pan-cancer analysis of cholesterol metabolism reveals the uptake as a modulator of tumor immune features and of the KRAS pathway. Ana Luísa Machado, et al. Cell Oncol (Dordr). 2026 Feb;49(1). PMC12901284, F2
Pathway figure: Mean scores comparison of normal and tumor samples cholesterol-related pathways across each organ of origin
